# Module M15: organic acid phosphorylation

Organism: Escherichia coli str. K-12 substr. MG1655
Source: Abasy Atlas
Method: natural decomposition of the regulatory network into locally independent modules

Genes:
- b3123
- cdaR: CdaR DNA-binding transcriptional activator
- garD: galactarate dehydratase
- garK: glycerate kinase I
- garL
- garP: galactarate / glucarate / glycerate transporter GarP
- garR: tartronate semialdehyde reductase
- gudD: D-glucarate dehydratase
- gudP: galactarate / glucarate / glycerate transporter GudP
- gudX: glucarate dehydratase-related protein

Enriched processes: organic acid phosphorylation (GO:0031388, q = 4.4e-02); D-glucarate catabolic process (GO:0042838, q = 1.7e-08); galactarate catabolic process (GO:0046392, q = 1.7e-08); glyoxylate metabolic process (GO:0046487, q = 4.4e-02); transmembrane transport (GO:0055085, q = 4.4e-02)
